MNXR187417: pimeloyl-[acyl-carrier protein] synthase

Reaction: 2 Oxidized-flavodoxins + n-Alkanals + Pimelyl-[acyl-carrier protein] + 3 H2O = 2 Reduced-flavodoxins + Long-Chain-Acyl-ACPs + 3 O2
Not balanced or not checked.
EC numbers: 1.14.14.46 (pimeloyl-[acyl-carrier protein] synthase)

The same reaction in each source database:
- ModelSEED rxn47394: 3 O2 + Long-Chain-Acyl-ACPs + 2 Reduced-flavodoxins = 3 H2O + H+ + Pimelyl-[acyl-carrier protein] + 2 Oxidized-flavodoxins + n-Alkanals
